Amino-acid metabolism in Enterococcus faecalis (strain EnGen0310 / MMH594)

Class: Amino-acid metabolism

Member: L-tyrosine decarboxylase, gene tyrDC, UniProt P0DTQ4, EC 4.1.1.25, 4.1.1.-
  L-tyrosine + H(+) => tyramine + CO2 [RHEA:14345] PMID:31196984
  L-dopa + H(+) => dopamine + CO2 [RHEA:12272] PMID:31196984
  Cofactors: pyridoxal 5'-phosphate
  Regulation: (S)-alpha-fluoromethyltyrosine (AFMT) specifically inhibits microbial L-dopa decarboxylase activity, including in Parkinson's disease patient microbiotas. AFMT shows potential to block degradation of L-dopa by E.faecalis in mice. Blocking bacterial L-dopa decarboxylase activity in patients with Parkinson's disease, with knowledge of the abundance of this enzyme in an individual, could personalize and potentially improve L-dopa therapies. In contrast, L-dopa decarboxylation by E.faecalis is not inhibited by carbidopa, a commonly used human L-dopa decarboxylase inhibitor.
  Function: Catalyzes the decarboxylation of L-tyrosine to produce tyramine (PubMed:31196984). Plays a role in acid resistance since tyramine production via tyrosine decarboxylation appears to provide a cytosolic pH maintenance mechanism that helps the bacterium cope with acid stress such as that encountered in gastrointestinal tract (GIT) environments. Therefore, may contribute to the colonization of the human GIT by E.faecalis (By similarity).
  Function: Also involved in drug metabolism, being able to catalyze decarboxylation of levodopa (L-dopa) to dopamine. In gut microbiota this enzyme is in fact exclusively responsible for the decarboxylation of levodopa, and thus reduces in situ levels of levodopa in the treatment of Parkinson's disease. It was shown that abundance of bacterial tyrosine decarboxylase in the proximal small intestine - the primary site of levodopa absorption - contributes to interindividual variation in drug efficacy and can explain the requirement for an increased dosage regimen of levodopa treatment in Parkinson's disease patients.
  Evidence for the pathway: curator inference (PMID:31196984)
